Organism: Homo sapiens

Regulation collected from pathway and interaction resources:
Signalling regulators without a cited paper, each activates [this gene product]: TNF [Wang]
Signalling regulators without a cited paper, each inhibits [this gene product]: UBQLN2 [Wang]
hsa-miR-125b targets the mRNA of [this gene product] [miRecords; PMID 18056640]

Intercellular roles and location: cell surface, extracellular, plasma membrane, plasma membrane transmembrane, receptor, transmembrane

Target: GPR160
Identifier: Q9UJ42
Protein name: Probable G protein-coupled receptor 160